MNXR202027: reaction in the MetaNetX namespace

Reaction: L-alanine [side 1] + beta-alanine [side 2] = L-alanine [side 2] + beta-alanine [side 1]
Mass and charge balanced. Transport between compartments.
Compounds:
- L-alanine (MNXM1105732; chebi:57972), C3H7NO2, charge 0, SMILES C[C@H]([NH3+])C(=O)[O-]
- beta-alanine (MNXM144; chebi:57966), C3H7NO2, charge 0, SMILES [NH3+]CCC(=O)[O-]

The same reaction in each source database:
- Rhea 74059: beta-alanine(out) + L-alanine(in) = beta-alanine(in) + L-alanine(out)
